A KEGG ortholog group

## Pathways
  Motor proteins (map04814)
  Amyotrophic lateral sclerosis (map05014)
  Huntington disease (map05016)
  Pathways of neurodegeneration - multiple diseases (map05022)

## Diseases
  Primary ciliary dyskinesia (H00564)

## Functional classification
  KEGG Orthology (KO) > Brite Hierarchies > Protein families: signaling and cellular processes > Cilium and associated proteins
  KEGG Orthology (KO) > Brite Hierarchies > Protein families: signaling and cellular processes > Cytoskeleton proteins
  Cilium and associated proteins > Motile cilia and associated proteins > Dynein arm
  Cytoskeleton proteins > Eukaryotic cytoskeleton proteins > Microtubules > Tubulin-binding proteins > Dyneins

The ortholog described above: dynein axonemal intermediate chain 1
KEGG ortholog K10409
Symbol: DNAI1

## Genes in model organisms
  Homo sapiens (human): DNAI1
  Mus musculus (house mouse): Dnai1
  Drosophila melanogaster (fruit fly): CG9313
  Rattus norvegicus (rat): Dnai1
  Danio rerio (zebrafish): dnai1.2, dnai1.1

## References
  Pennarun G et al. Loss-of-function mutations in a human gene related to Chlamydomonas reinhardtii dynein IC78 result in primary ciliary dyskinesia. Am J Hum Genet 65:1508-19 (1999) doi:10.1086/302683
